Organism: Cryptococcus deneoformans (strain B-3501A) (Cryptococcus neoformans var. neoformans serotype D)

Member: Deoxyhypusine hydroxylase, gene LIA1 (CNBI1470), UniProt P0CN11, EC 1.14.99.29
  [eIF5A protein]-deoxyhypusine + AH2 + O2 = [eIF5A protein]-hypusine + A + H2O [RHEA:14101]
  Cofactors: Fe(2+)
  Location: Cytoplasm. Nucleus
  Function: Catalyzes the hydroxylation of the N(6)-(4-aminobutyl)-L-lysine intermediate to form hypusine, an essential post-translational modification only found in mature eIF-5A factor.
  Evidence for the pathway: by sequence model

Pathway: eIF5A hypusination (protein modification) in Cryptococcus deneoformans (strain B-3501A) (Cryptococcus neoformans var. neoformans serotype D).
